Diagram of potential APOE4 -induced decrease in synapse-related proteins and disruption of NMDAR-mediated signaling, resulting in impaired learning and memory
APOE4 enhances age-dependent decline in cognitive function by down-regulating an NMDA receptor pathway in EFAD-Tg mice. De-shan Liu, et al. Mol Neurodegener. 2015;10:7. PMC4391134, F7

Diagram of potential APOE4 -induced decrease in synapse-related proteins and disruption of NMDAR-mediated signaling, resulting in impaired learning and memory. With APOE4, the levels of key post-synaptic proteins are reduced, including the subunits of NMDAR. NMDAR signaling via activation by phosphorylation of CaMK-II and CREB to increase expression of BDNF is also disrupted by APOE4, compromising synaptic function and impairing learning and memory. Previous work has demonstrated that apoE isoform-specific effects on Aβ clearance and interactions with apoE receptors likely play a role in this process at several levels. Soluble levels of Aβ are lower with apoE3 and inversely correlated with levels of apoE3/Aβ complex [], suggesting a potential clearance mechanism. LRP mediates Aβ uptake by neurons [,], and, in vitro, Aβ clearance is impaired with apoE4 [], consistent with a greater accumulation of intraneuronal Aβ [] compared to apoE3. For ApoER2, ligand recycling is impaired with apoE4 compared to apoE3 []. Loss of ApoER2 reduces Reelin binding, thus reducing activation of NMDAR via signaling by the Src family kinases [,], leading to decreased synaptic function and therefore decreased learning and memory.

Possible Homo sapiens genes, matched automatically to the figure's text: APOE, FLG, FIG4, APOB, BDNF, FIGN
Possible Mus musculus genes, matched automatically to the figure's text: Apoe, ap, Flg, Fig4, Apob, Apo, Bdnf, Fign
